Organism: Nicotiana tabacum (Common tobacco)

Member: Cis-abienol synthase, chloroplastic, gene ABS, UniProt G3CCC1, EC 4.2.3.140
  8-hydroxycopalyl diphosphate = cis-abienol + diphosphate [RHEA:34463] PMID:22672125
  Cofactors: Mg(2+)
  Location: Plastid, chloroplast
  Evidence for the pathway: experimental (PMID:22672125)
Member: Copal-8-ol diphosphate hydratase, chloroplastic, gene CPS2, UniProt G3CCC0, EC 4.2.1.133
  (2E,6E,10E)-geranylgeranyl diphosphate + H2O = 8-hydroxycopalyl diphosphate [RHEA:32703] PMID:22672125
  Cofactors: Mg(2+)
  Location: Plastid, chloroplast
  Evidence for the pathway: experimental (PMID:22672125)
Member: 5-epi-aristolochene synthase, gene EAS3, UniProt Q40577, EC 4.2.3.61, 4.2.3.226, 4.2.3.227
  (2E,6E)-farnesyl diphosphate => (+)-5-epi-aristolochene + diphosphate [RHEA:28635] PMID:16375847, PMID:20175559, PMID:25897591, PMID:26378620
  (2Z,6E)-farnesyl diphosphate => (+)-2-epi-prezizaene + diphosphate [RHEA:31415] PMID:20175559, PMID:20201526
  (2Z,6E)-farnesyl diphosphate => (-)-alpha-cedrene + diphosphate [RHEA:31423] PMID:20175559, PMID:20201526
  (2Z,6E)-farnesyl diphosphate => (-)-beta-curcumene + diphosphate [RHEA:31419] PMID:20175559, PMID:20201526
  Cofactors: Mg(2+)
  Regulation: Inhibited activity toward farnesyl diphosphate (FPP) by anilinogeranyl diphosphate (AGPP); AGPP undergoes a cyclization event leading to the formation of a novel macrocyclic paracyclophane alkaloid (PubMed:25897591). Repressed by sesquilavandulyl diphosphate (SPP) via the induction of self-alkyation (PubMed:26378620).
  Location: Cytoplasm
  Function: Catalyzes the cyclization of trans,trans-farnesyl diphosphate (FPP) to the bicyclic intermediate 5-epi-aristolochene, initial step in the conversion of FPP to the sesquiterpenoid antifungal phytoalexin capsidiol (PubMed:16375847, PubMed:20175559, PubMed:20201526, Ref.3). Produces germacrene A as an enzyme-bound intermediate that is not released by the enzyme, but is further cyclized to produce the bicyclic 5-epi-aristolochene (PubMed:16375847, PubMed:20175559, Ref.3). Mediates, at low levels, the formation of 4-epi-eremophilene and premnaspirodiene from trans,trans-farnesyl diphosphate (PubMed:20175559). Also mediates the conversion of cis,trans-farnesyl diphosphate to cisoid minor products such as (+)-2-epi-prezizaene, (-)-alpha-cedrene and, to a lesser extent, (-)-beta-curcumene; also produces, at low levels, alpha-acoradiene and 4-epi-alpha-acoradiene, but barely nerolidol, alpha-bisabolol, epi-alpha-bisabolol and cis-farnesol (PubMed:20175559, PubMed:20201526).
  Evidence for the pathway: curator inference

Pathway: terpenoid biosynthesis (secondary metabolite biosynthesis) in Nicotiana tabacum (Common tobacco).
